Possible Homo sapiens genes, matched automatically to the figure's text: BNIP3, TRIM63, FOXO3, EIF4EBP1, AKT1, AKT2, AKT3, PPARGC1A, GTF2H1, SQSTM1, KHDRBS1, NUP62, DCTN4, BECN1, DNAL1

Caption: AKT, protein kinase B; FOXO3a, forkhead box O3; PGC1-α, peroxisome proliferator-activated receptor gamma coactivator 1-alpha; MuRF 1, muscle RING finger protein 1; Atrogin-1, muscle-specific F-box protein; LC3, lipidated microtubule-associated protein 1 light chain 3; p62, sequestosome-1; Beclin 1, autophagy-related 6 homolog; BNIP3, BCL2-interacting protein 3.
Paper: Effects of exercise on AKT/PGC1-α/FOXO3a pathway and muscle atrophy in cisplatin-administered rat skeletal muscle. Jun Hyun Bae, et al. Korean J Physiol Pharmacol. 2021 Nov 1;25(6):585-592. PMC8552830, F5
Pathway figure: AKT/PGC1A/FOXO3a signaling pathways affected muscle atrophy and autophagy regulation
